Caption: Biosynthetic pathways of phospholipid diversity. Phospholipids are first produced in the Kennedy pathway by acylation of G3P by GPAT to produce LPA, and subsequent acylation by LPLAT (LPAAT reaction in this case) to produce PA. This PA may be further metabolized to DAG and used to produce PC, PE, and PS, as well as TAG. Alternatively, the PA may be used to produce CDP-DAG and further metabolized to PI, PG, and CL. The phospholipids produced in the Kennedy pathway are remodeled by the concerted action of PLA1/2 and LPLAT in the Lands cycle. Lands cycle remodeling of a sn-2-acyl chain is illustrated; however, remodeling of sn-1 may also occur. The representative fatty acids shown are palmitic acid (blue), oleic acid (orange), and arachidonic acid (red). X represents any phospholipid polar head group. CDP-DAG, cytidine diphosphate-DAG; CL, cardiolipin; DAG, diacylglycerol; G3P, glycerol-3-phosphate; GPAT, G3P acyltransferase; LPL, lysophospholipid; LPLAT, LPL acyltransferase; PA, phosphatidic acid; PC, phosphatidylcholine; PE, phosphatidylethanolamine; PG, phosphatidylglycerol; PI, phosphatidylinositol; PLA, phospholipase; PS phosphatidylserine; TAG, triacylglycerol.
Paper: Update and nomenclature proposal for mammalian lysophospholipid acyltransferases, which create membrane phospholipid diversity. William J. Valentine, et al. J Biol Chem. 2022 Jan;298(1):101470. PMC8753187, F2
Pathway figure: Update and nomenclature proposal for mammalian lysophospholipid acyltransferases, which create membrane phospholipid diversity
